# Deleted entry
EC 3.4.14.7
Class: Hydrolases > Acting on peptide bonds (peptidases) > Dipeptidyl-peptidases and tripeptidyl-peptidases

Comment:
  Deleted entry: tetralysine endopeptidase

History:
  EC 3.4.14.7 created 1989, deleted 1992
